RHEA:51964: 2-methylpropanenitrile + reduced [NADPH--hemoprotein reductase] + O2 = 2-hydroxy-2-methylpropanenitrile + oxidized [NADPH--hemoprotein reductase] + H2O + H(+)

Left side:
- 2-methylpropanenitrile [isobutyronitrile]: CHEBI:28638; formula C4H7N, charge 0; SMILES CC(C)C#N
- reduced [NADPH--hemoprotein reductase]: GENERIC:11964; reactive part FMNH2 (CHEBI:57618)
- O2 [dioxygen]: CHEBI:15379; formula O2, charge 0; SMILES O=O
Right side:
- 2-hydroxy-2-methylpropanenitrile: CHEBI:15348; formula C4H7NO, charge 0; SMILES CC(C)(O)C#N
- oxidized [NADPH--hemoprotein reductase]: GENERIC:11965; reactive part FMN (CHEBI:58210)
- H2O [water]: CHEBI:15377; formula H2O, charge 0; SMILES O
- H(+) [hydron]: CHEBI:15378; formula H, charge 1; SMILES [H+]
Reaction SMILES (left to right): CC(C)C#N.CC1=C(C)C=C2C(=C1)NC1=C(NC(=O)NC1=O)N2C[C@H](O)[C@H](O)[C@H](O)COP(=O)([O-])[O-].O=O>>CC(C)(O)C#N.CC1=C(C)C=C2C(=C1)/N=C1/C(=O)[N-]C(=O)N=C1N2C[C@H](O)[C@H](O)[C@H](O)COP(=O)([O-])[O-].[H]O[H].[H+]
Status: approved, chemically balanced.
Cross-references: MetaCyc RXN-5082; KEGG R11642
Comment: RHEA:51964 part of RHEA:51952

Literature: PMID:21045121
